Glycine, serine and threonine metabolism in an unnamed organism
Subsystem of Model Exported from COBRA Toolbox (BioModels MODEL2408040004), a genome-scale metabolic model of an unnamed organism. It holds 17 reactions and 12 genes.

1. GST1 (R274), EC 2.7.2.4
   Adenosine 5'-triphosphate + L-Aspartate -> Adenosine 5'-diphosphate + 4-Phospho-L-aspartate  (cytoplasm)
   Genes: COBRAProtein151

2. GST2 (R275), EC 1.2.1.11
   Hydron + NADPH + 4-Phospho-L-aspartate -> Orthophosphate + NADP+ + L-Aspartate 4-semialdehyde  (cytoplasm)
   Genes: COBRAProtein152

3. GST3 (R276), EC 1.1.1.3
   Hydron + NADPH + L-Aspartate 4-semialdehyde -> NADP+ + L-Homoserine  (cytoplasm)
   Genes: COBRAProtein153

4. GST5 (R278), EC 2.7.1.39
   Adenosine 5'-triphosphate + L-Homoserine -> Adenosine 5'-diphosphate + O-Phospho-L-homoserine  (cytoplasm)
   Genes: COBRAProtein154

5. GST6 (R279), EC 4.2.3.1
   H2O + O-Phospho-L-homoserine -> Orthophosphate + L-Threonine  (cytoplasm)
   Genes: COBRAProtein155

6. GST7 (R280), EC 4.1.2.48
   L-Threonine <-> Glycine + Acetaldehyde  (cytoplasm)

7. GST11 (R284), EC 4.1.2.28
   L-Allothreonine <-> Glycine + Acetaldehyde  (cytoplasm)

8. VLI1 (R301), EC 4.3.1.19
   L-Threonine -> Ammonia + 2-Oxobutanoate  (cytoplasm)
   Genes: COBRAProtein160

9. GST4 (R277), EC 1.1.1.3
   Hydron + NADH + L-Aspartate 4-semialdehyde -> NAD+ + L-Homoserine  (cytoplasm)
   Genes: COBRAProtein153

10. GST9 (R282), EC 1.1.1.95
   NAD+ + 3-Phospho-D-glycerate <-> Hydron + NADH + 3-Phosphonooxypyruvate  (cytoplasm)

11. GST10 (R283), EC 2.6.1.52
   L-Glutamate + 3-Phosphonooxypyruvate <-> 2-Oxoglutarate + O-Phospho-L-serine  (cytoplasm)
   Genes: COBRAProtein166

12. GST15 (R288), EC 3.1.3.3
   H2O + O-Phospho-L-serine -> Orthophosphate + L-Serine  (cytoplasm)
   Genes: COBRAProtein170

13. GST8 (R281), EC 4.3.1.17, 4.3.1.19
   L-Serine -> Pyruvate + Ammonia  (cytoplasm)

14. GST16 (R289), EC 4.3.1.17
   L-Serine -> H2O + 2-aminoprop-2-enoate  (cytoplasm)
   Genes: COBRAProtein158 or COBRAProtein159

15. PTT14 (R359), EC 4.2.1.20
   L-Serine + Indole -> H2O + L-Tryptophan  (cytoplasm)
   Genes: COBRAProtein228

16. PL8 (R476), EC 2.7.8.8
   L-Serine + CDP_DAG -> Cytidine-5'-monophosphate + Phosphatidylserine  (cytoplasm)
   Genes: COBRAProtein286

17. NITROGEN13 (R640), EC 4.4.1.1
   H2O + Cystathionine -> L-Cysteine + Ammonia + 2-Oxobutanoate  (cytoplasm)